Participants:
- 1,2-di-(5Z,8Z,11Z,14Z)-eicosatetraenoyl-sn-glycero-3-phosphate [1,2-diarachidonoyl-sn-glycero-3-phosphate(2−)]: CHEBI:77126; formula C43H67O8P, charge -2; SMILES CCCCC/C=C\C/C=C\C/C=C\C/C=C\CCCC(=O)OC[C@H](COP(=O)([O-])[O-])OC(=O)CCC/C=C\C/C=C\C/C=C\C/C=C\CCCCC
- H2O [water]: CHEBI:15377; formula H2O, charge 0; SMILES O
- 2-(5Z,8Z,11Z,14Z-eicosatetraenoyl)-sn-glycero-3-phosphate [2-arachidonoyl-sn-glycero-3-phosphate(2−)]: CHEBI:78209; formula C23H37O7P, charge -2; SMILES CCCCC/C=C\C/C=C\C/C=C\C/C=C\CCCC(=O)O[C@H](CO)COP(=O)([O-])[O-]
- (5Z,8Z,11Z,14Z)-eicosatetraenoate [arachidonate]: CHEBI:32395; formula C20H31O2, charge -1; SMILES CCCCC/C=C\C/C=C\C/C=C\C/C=C\CCCC(=O)[O-]
- H(+) [hydron]: CHEBI:15378; formula H, charge 1; SMILES [H+]
Reaction SMILES (left to right): CCCCC/C=C\C/C=C\C/C=C\C/C=C\CCCC(=O)OC[C@H](COP(=O)([O-])[O-])OC(=O)CCC/C=C\C/C=C\C/C=C\C/C=C\CCCCC.[H]O[H]>>CCCCC/C=C\C/C=C\C/C=C\C/C=C\CCCC(=O)O[C@H](CO)COP(=O)([O-])[O-].CCCCC/C=C\C/C=C\C/C=C\C/C=C\CCCC(=O)[O-].[H+]
Status: approved, chemically balanced.

Enzymes curated in Swiss-Prot (3 proteins, 3 organisms):
- Bos taurus (Bovine): DDHD1, Phospholipase DDHD1 (O46606; physiological direction left-to-right; curator inference; PMID:7937808)
- Homo sapiens (Human): DDHD1, Phospholipase DDHD1 (Q8NEL9; physiological direction left-to-right; by similarity)
- Mus musculus (Mouse): Ddhd1, Phospholipase DDHD1 (Q80YA3; physiological direction left-to-right; by similarity)

Literature: PMID:7937808

These participants make up RHEA:74159: 1,2-di-(5Z,8Z,11Z,14Z)-eicosatetraenoyl-sn-glycero-3-phosphate + H2O = 2-(5Z,8Z,11Z,14Z-eicosatetraenoyl)-sn-glycero-3-phosphate + (5Z,8Z,11Z,14Z)-eicosatetraenoate + H(+)
Gene Ontology function: GO:0008970 glycerophospholipid phospholipase A1 activity
Specific form of: a 1-acyl-2-(5Z,8Z,11Z,14Z)-eicosatetraenoyl-sn-glycero-3-phosphate + H2O = 2-(5Z,8Z,11Z,14Z-eicosatetraenoyl)-sn-glycero-3-phosphate + a fatty acid + H(+) (RHEA:73975)
